Butyryl-CoA (cpd00120) in ModelSEED biochemistry

formula C25H38N7O17P3S, charge -4, mass 834.0; SMILES CCCC(=O)SCCNC(=O)CCNC(=O)[C@H](O)C(C)(C)COP(=O)([O-])OP(=O)([O-])OC[C@H]1O[C@@H](n2cnc3c(N)ncnc32)[C@H](O)[C@@H]1OP(=O)([O-])[O-]; InChIKey CRFNGMNYKDXRTN-CITAKDKDSA-J

Synonyms: 3'-phosphonatoadenosine 5'-(3-{(3R)-4-[(3-{[2-(butanoylsulfanyl)ethyl]amino}-3-oxopropyl)amino]-3-hydroxy-2,2-dimethyl-4-oxobutyl} diphosphate); ButCoA; Butanoyl-CoA; Coenzyme A, S-butanoate; butanoyl-CoA; butanoyl-coenzyme A(4-); butyryl-coenzyme A; butyryl-coenzyme A tetraanion

KEGG C00136; MetaCyc BUTYRYL-COA; ChEBI 57371; BiGG btcoa

Formed in:
- NADH + H+ + Crotonyl-CoA => NAD + Butyryl-CoA (rxn00868, EC 1.3.1.44, 1.3.8.1)
- NAD + CoA + Butanal <=> NADH + H+ + Butyryl-CoA (rxn00869, EC 1.2.1.10, 1.2.1.57)
- NADP + CoA + Butanal <=> NADPH + H+ + Butyryl-CoA (rxn00870, EC 1.2.1.57)
- Crotonyl-CoA + FADH2 => FAD + Butyryl-CoA (rxn00872, EC 1.3.3.6, 1.3.8.1)
- ATP + CoA + Butyrate <=> PPi + AMP + Butyryl-CoA (rxn00873, EC 6.2.1.2, 6.2.1.3)
- CoA + H+ + 3-Ethylmalate <=> H2O + Glyoxalate + Butyryl-CoA (rxn00876, EC 2.3.3.7)
- Isobutyryl-CoA <=> Butyryl-CoA (rxn00877, EC 5.4.99.13)
- NADH + H+ + Acetoacetyl-CoA + FADH2 => H2O + NAD + FAD + Butyryl-CoA (rxn10074)
- NADPH + H+ + Crotonyl-CoA => NADP + Butyryl-CoA (rxn16586, EC 1.3.1.38, 1.3.1.86)
- H+ + Ethylmalonyl-CoA => CO2 + Butyryl-CoA (rxn16805, EC 4.1.1.94)
- CoA + Butanal + NAD-P-OR-NOP <=> H+ + Butyryl-CoA + NADH-P-OR-NOP (rxn19244, EC 1.2.1.57)
- H2O [inside] + ATP [inside] + Butyryl-CoA [inside] => ADP [inside] + Phosphate [inside] + H+ [outside] + Butyryl-CoA [outside] (rxn27593, EC 3.6.3.47)
- Butyryl-CoA [inside] <=> Butyryl-CoA [outside] (rxn31602)
- H2O [inside] + ATP [inside] + Butyryl-CoA [outside] => ADP [inside] + Phosphate [inside] + H+ [inside] + Butyryl-CoA [inside] (rxn34458)
- H+ + (2R)-Ethylmalonyl-CoA => CO2 + Butyryl-CoA (rxn54681)
Consumed in:
- Phosphate + Butyryl-CoA <=> CoA + Butanoylphosphate (rxn00871, EC 2.3.1.19)
- Acetyl-CoA + Butyryl-CoA <=> CoA + 3-Oxohexanoyl-CoA (rxn00874, EC 2.3.1.16, 2.3.1.9)
- Acetate + Butyryl-CoA <=> Acetyl-CoA + Butyrate (rxn00875, EC 2.8.3.8)
- Butyryl-CoA + Acetoacetate <=> Butyrate + Acetoacetyl-CoA (rxn00994, EC 2.8.3.9)
- Butyryl-CoA + A <=> Crotonyl-CoA + AH2 (rxn05936, EC 1.3.8.1)
- 7 Malonyl-CoA + Butyryl-CoA <=> 7 CoA + 7 CO2 + 3,5,7,9,11,13,15-Heptaoxo-octadecanoyl-[acp] (rxn07127, EC 2.3.1.-)
- 9 Malonyl-CoA + Butyryl-CoA <=> 9 CoA + 9 CO2 + 3,5,7,9,11,13,15,17,19-Nonaoxo-docosanoyl-[acp] (rxn07135, EC 2.3.1.-)
- O2 + 2 H+ + Butyryl-CoA <=> H2O2 + trans-delta2-butaenoyl-CoA (rxn13069)
- Butyryl-CoA + 4-Hydroxybutanoate <=> Butyrate + 4-Hydroxybutyryl-CoA (rxn13713)
- ATP + Butyryl-CoA + H2CO3 <=> ADP + Phosphate + H+ + Ethylmalonyl-CoA (rxn14157, EC 6.4.1.3)
- Butyryl-CoA + ETF-Oxidized <=> Crotonyl-CoA + ETF-Reduced (rxn19247, EC 1.3.8.1)
- Butyryl-CoA + Acceptor <=> Crotonyl-CoA + Donor-H2 (rxn28137, EC 1.3.99.2)
- O2 + Butyryl-CoA => H2O2 + Crotonyl-CoA (rxn31221, EC 1.3.3.6)
- Butyryl-CoA + 1,2-dibutyrin <=> CoA + Tributyrin (rxn36690, EC 2.3.1.20)
- 7 Malonyl-CoA + Butyryl-CoA + ACP <=> 7 CoA + 7 CO2 + 3,5,7,9,11,13,15-Heptaoxo-octadecanoyl-[acp] (rxn39740)
- 9 Malonyl-CoA + Butyryl-CoA + ACP <=> 9 CoA + 9 CO2 + 3,5,7,9,11,13,15,17,19-Nonaoxo-docosanoyl-[acp] (rxn39745)
- 2 NAD + Butyryl-CoA + 2 Reduced-ferredoxins <=> 2 NADH + Crotonyl-CoA + 2 Oxidized-ferredoxins (rxn43619, EC 1.3.1.109)
- Butyryl-CoA + n-Butanol <=> CoA + butyl butanoate (rxn44915)
- Butyryl-CoA + Carnitine <=> CoA + O-butanoyl-L-carnitine (rxn45929, EC 2.3.1.7)
- H+ + Butyryl-CoA + oxidized [electron-transfer flavoprotein] <=> Crotonyl-CoA + Reduced electron-transferring flavoprotein (rxn49588)
- Butyryl-CoA + Sulfur-Acceptors <=> 2 H+ + Crotonyl-CoA + Donor-H2 (rxn49668)
- Butyryl-CoA + 2-mono-C18:1 <=> CoA + 1-butyryl-2-(9Z)-octadecenoyl-sn-glycerol (rxn50749)
- H2O + Butyryl-CoA => CoA + H+ + Butyrate (rxn51114)
- Butyryl-CoA + Malonyl-acyl-carrierprotein- <=> CoA + CO2 + 3-Oxohexanoyl-[acp] (rxn51514)
- 2 NAD + Butyryl-CoA + 2 reduced [2Fe-2S]-[ferredoxin] <=> 2 NADH + Crotonyl-CoA + 2 oxidized [2Fe-2S]-[ferredoxin] (rxn52377)
- H2O + Butyryl-CoA => Adenosine 3-5-bisphosphate + 2 H+ + S-butanoyl-4'-phosphopantetheine (rxn52864)
- Butyryl-CoA + L-lysyl-[protein] <=> CoA + H+ + N(6)-butanoyl-L-lysyl-[protein] (rxn53595)
- O2 + 2-Oxoglutarate + Butyryl-CoA => CO2 + Succinate + 2-hydroxybutanoyl-CoA (rxn53840)
- ATP + Butyryl-CoA + H2CO3 <=> ADP + Phosphate + H+ + (2R)-Ethylmalonyl-CoA (rxn54680)
- Butyryl-CoA + hexanol <=> CoA + hexyl butanoate (rxn55864)
- Butyryl-CoA + Ethanol <=> CoA + ethyl butanoate (rxn55865)
- Butyryl-CoA + 2-methyl-n-butanol <=> CoA + 2-methylbutyl butanoate (rxn55869)
- Butyryl-CoA + Optal <=> CoA + propyl butanoate (rxn55871)
- Butyryl-CoA + Tyramine <=> CoA + H+ + N-butanoyltyramine (rxn56034)
- Butyryl-CoA + Serotonin <=> CoA + H+ + N-butanoylserotonin (rxn56036)
- Butyryl-CoA + L-seryl-[protein] <=> CoA + O-butanoyl-L-seryl-[protein] (rxn56500)
- Butyryl-CoA + Cholesterol <=> CoA + cholesteryl butanoate (rxn60400)